Curated chemical-gene interactions, Comparative Toxicogenomics Database
Organism: Rattus norvegicus

Interactions in context:
- the compound inhibits the reaction [lead acetate results in increased expression of CASP3 protein] (PMID 30980911)
- the compound inhibits the reaction [lead acetate results in decreased expression of CTH protein] (PMID 30980911)
- the compound inhibits the reaction [lead acetate results in decreased expression of HMOX1 protein] (PMID 30980911)
- the compound inhibits the reaction [lead acetate results in increased expression of IL1B protein] (PMID 30980911)
- the compound inhibits the reaction [lead acetate results in increased expression of NOS2 protein] (PMID 30980911)
- the compound inhibits the reaction [lead acetate results in decreased expression of NOS3 protein] (PMID 30980911)
- the compound inhibits the reaction [lead acetate results in increased expression of TNF protein] (PMID 30980911)

Effects on cell and tissue processes:
- the compound inhibits the reaction [[lead acetate affects creatinine metabolic process] which results in increased abundance of Creatinine], in Serum (PMID 30980911)
- the compound inhibits the reaction [[lead acetate results in decreased glutathione biosynthetic process] which results in decreased abundance of Glutathione], in Kidney (PMID 30980911)
- the compound inhibits the reaction [[lead acetate results in decreased hydrogen sulfide biosynthetic process] which results in decreased abundance of Hydrogen Sulfide], in Kidney (PMID 30980911)
- the compound inhibits the reaction [[lead acetate results in increased lipid catabolic process] which results in increased abundance of Malondialdehyde], in Kidney (PMID 30980911)
- the compound inhibits the reaction [[lead acetate results in increased nitric oxide biosynthetic process] which results in increased abundance of Nitrites], in Kidney (PMID 30980911)
- the compound inhibits the reaction [[lead acetate results in increased urea cycle] which results in increased abundance of Urea], in Serum (PMID 30980911)

Compound: sodium boranocarbonate (MeSH C503854)
